Triphenyltin degradation pathway (EAWAG Biocatalysis/Biodegradation Database)

Triphenyltin (TPT) is a one of the most commercially-important organotin compounds. The major use of TPT is in agriculture in fungicides to protect crops. It can detrimentally impact the environment.
Reaction A is non-enzymic, catalyzed by a microbially-associated low-molecular-weight compound called TPT-Degrading Factor (TPT-DF). TPT-DF is most likely a pyoverdine, which is a yellow-green chromopeptide siderophore with a molecular mass of 1,000 to 1,500 Da, or a pyoverdine analog (Inoue et al., 2000).
Organisms known to start this pathway: Pseudomonas aeruginosa ATCC 15692; Pseudomonas chlororaphis ATCC 9446; Pseudomonas chlororaphis CNR15; Pseudomonas fluorescens ATCC 13525.

Reactions in order from the starting compound:
1. Triphenyltin + H+ => Benzene + Diphenyltin; catalysed by no enzyme named; reference: Inoue H, Takimura O, Fuse H, Murakami K, Kamimura K, Yamaoka Y. Appl Environ Microbiol (2000) 66(8): 3492-8.

Text map:
                      Triphenyltin
              Pseudomonas chlororaphis CNR15
             Pseudomonas chlororaphis ATCC 9446
             Pseudomonas fluorescens ATCC 13525
              Pseudomonas aeruginosa ATCC 15692
                           |
                           |
                           | A
                           |
                           |
                           v
                      Diphenyltin   +   Benzene
                                           |
                                           |
                                           |
                                           |
                                           v
                                        to the
                              beta-Hexachlorocyclohexane
                                        Pathway